Claudin-1 (gene CLDN1, UniProt O95832, HMDBP07603, locus 3q28-q29); also called Senescence-associated epithelial membrane protein

Organism: Homo sapiens
Location: Cell membrane; Multi-pass membrane protein; Cell junction; tight junction
General function: Involved in structural molecule activity
Specific function: Plays a major role in tight junction-specific obliteration of the intercellular space, through calcium- independent cell-adhesion activity. Acts as a co- receptor for HCV entry into hepatic cells
Domains: PMP22_Claudin (PF00822)

Associated metabolites
Calcium

Gene Ontology
Component: cell part; membrane; membrane part; plasma membrane part; cell junction; cell-cell junction; occluding junction; tight junction
Function: structural molecule activity

References
PMID 15489334, PMID 12975309, PMID 9931503, PMID 10828592, PMID 11071387, PMID 9647647, PMID 15521008, PMID 16619213, PMID 17325668